Semantic-Pragmatic Disorder
Organism: Homo sapiens
Source: DisGeNet, disease

Members (11):
- BCL11A, CNTNAP2, DPYD, ERF, FOXP2, GRIN2A, KCNA2, NRXN1, PTEN, SETBP1, SHANK3